# CDKL1
Type: protein
Organism: Homo sapiens
Identifier: Q00532
Protein name: Cyclin-dependent kinase-like 1

Targets:
1. CDKL1 up-regulates the activity of CDKN2B by phosphorylation. PMID 28352193
2. CDKL1 up-regulates the activity of RB1 by phosphorylation. PMID 28352193